KMT2A (lysine methyltransferase 2A)
Homo sapiens, CollecTRI

Content: signed transcription factor to target gene interactions collected from curated and text-mined resources

Activated targets (3):
- CDKN1B (cyclin dependent kinase inhibitor 1B): ExTRI, GEREDB; PMID 16169901, 19031738, 19318494
- DLX2 (distal-less homeobox 2): Pavlidis2021; PMID 19212323
- MEIS1 (Meis homeobox 1): GEREDB; PMID 15160920

Targets with no sign in the literature, counted as activated by default (67):
- ABCB1 (ATP binding cassette subfamily B member 1): ExTRI, GEREDB; PMID 20861184
- ABCC3 (ATP binding cassette subfamily C member 3): ExTRI; PMID 21330447
- AFF1 (ALF transcription elongation factor 1): ExTRI; PMID 21445285, 22337994
- AKT1 (AKT serine/threonine kinase 1): ExTRI; PMID 19318494
- ANKRD2 (ankyrin repeat domain 2): ExTRI; PMID 24244196
- APC (APC regulator of Wnt signaling pathway): ExTRI; PMID 16510874
- ASB2 (ankyrin repeat and SOCS box containing 2): ExTRI; PMID 22174154
- ASXL1 (ASXL transcriptional regulator 1): ExTRI; PMID 21047783
- ASXL2 (ASXL transcriptional regulator 2): ExTRI; PMID 21047783
- ATM (ATM serine/threonine kinase): ExTRI; PMID 23629655
- AVP (arginine vasopressin): ExTRI; PMID 22046413
- BMI1 (BMI1 proto-oncogene, polycomb ring finger): ExTRI; PMID 19208841, 25056311
- BTRC (beta-transducin repeat containing E3 ubiquitin protein ligase): ExTRI; PMID 16510874
- CBX5 (chromobox 5): ExTRI; PMID 21047783
- CCK (cholecystokinin): ExTRI; PMID 23399917
- CCNA2 (cyclin A2): ExTRI; PMID 19264965
- CD34 (CD34 molecule): ExTRI; PMID 20581860
- CDKN2A (cyclin dependent kinase inhibitor 2A): ExTRI; PMID 19208841
- CFC1 (cryptic, EGF-CFC family member 1): ExTRI; PMID 22615413
- CHD1 (chromodomain helicase DNA binding protein 1): ExTRI; PMID 22046413
- CHD8 (chromodomain helicase DNA binding protein 8): ExTRI; PMID 24265227
- CIITA (class II major histocompatibility complex transactivator): ExTRI; PMID 20181089
- DACH1 (dachshund family transcription factor 1): ExTRI; PMID 22902925
- ELL2 (elongation factor for RNA polymerase II 2): ExTRI; PMID 21832080
- EXOSC1 (exosome component 1): ExTRI; PMID 10706136
- FGF2 (fibroblast growth factor 2): ExTRI; PMID 24089521
- FGFR1 (fibroblast growth factor receptor 1): ExTRI; PMID 19212323, 20861184, 22046413, 23629655, 23691099, 24244196
- GATA3 (GATA binding protein 3): GEREDB; PMID 16713978
- GBA2 (glucosylceramidase beta 2): ExTRI; PMID 21330447
- HIF1A (hypoxia inducible factor 1 subunit alpha): GEREDB; PMID 18710947
- HLA-DRA (major histocompatibility complex, class II, DR alpha): ExTRI; PMID 20181089
- HLA-E (major histocompatibility complex, class I, E): ExTRI; PMID 20181089
- HOXA7 (homeobox A7): ExTRI; PMID 18082152
- HOXA9 (homeobox A9): ExTRI; PMID 23994619
- HOXC10 (homeobox C10): ExTRI; PMID 22143955
- HOXC13 (homeobox C13): ExTRI; PMID 19922474
- HOXC6 (homeobox C6): ExTRI; PMID 21683083
- IL13 (interleukin 13): ExTRI; PMID 22039304
- JUN (Jun proto-oncogene, AP-1 transcription factor subunit): ExTRI; PMID 17578910
- KMT2A (lysine methyltransferase 2A): ExTRI; PMID 12453419, 24054986
- KMT2B (lysine methyltransferase 2B): ExTRI; PMID 23358417
- KRT16 (keratin 16): ExTRI; PMID 24244196
- KRT27 (keratin 27): ExTRI; PMID 19212323
- KRT8 (keratin 8): ExTRI; PMID 17605300
- MAGOHB (mago homolog B, exon junction complex subunit): ExTRI; PMID 23358417
- ME3 (malic enzyme 3): ExTRI; PMID 19212323, 23399917, 23629655
- MEN1 (menin 1): ExTRI; PMID 15640349
- MLLT1 (MLLT1 super elongation complex subunit): GEREDB; PMID 18952892, 7900984
- MLLT10 (MLLT10 histone lysine methyltransferase DOT1L cofactor): ExTRI; PMID 23284727
- MMP9 (matrix metallopeptidase 9): ExTRI; PMID 19219072
- MYC (MYC proto-oncogene, bHLH transcription factor): ExTRI; PMID 16510874
- NFKBIA (NFKB inhibitor alpha): ExTRI; PMID 19219072
- PCNA (proliferating cell nuclear antigen): ExTRI; PMID 16951254
- PIK3C3 (phosphatidylinositol 3-kinase catalytic subunit type 3): ExTRI; PMID 19318494
- PPIA (peptidylprolyl isomerase A): ExTRI; PMID 19264965
- RBBP5 (RB binding protein 5, histone lysine methyltransferase complex subunit): ExTRI; PMID 23629655
- RELA (RELA proto-oncogene, NF-kB subunit): ExTRI; PMID 24054986
- RPL22 (ribosomal protein L22): ExTRI; PMID 20854876
- RRP8 (ribosomal RNA processing 8): ExTRI; PMID 12453419
- SCARB1 (scavenger receptor class B member 1): ExTRI; PMID 23192982
- SCNN1A (sodium channel epithelial 1 subunit alpha): ExTRI; PMID 18818687
- SET (SET nuclear proto-oncogene): ExTRI; PMID 15670842
- SLC25A5 (solute carrier family 25 member 5): ExTRI; PMID 23629655
- SMARCA2 (SWI/SNF related BAF chromatin remodeling complex subunit ATPase 2): ExTRI; PMID 19264965
- SMARCA4 (SWI/SNF related BAF chromatin remodeling complex subunit ATPase 4): ExTRI; PMID 19264965
- TERT (telomerase reverse transcriptase): ExTRI; PMID 20686504
- TFAP2A (transcription factor AP-2 alpha): ExTRI; PMID 21047783
